Candidate Homo sapiens genes, from OCR of the figure and alias matching: CTNNB1, RUNX2, COL1A1, BMP2

Caption: A schematic representation of the actions of mechanical signals on the regulation of distinct signaling pathways in health and inflammation. In healthy bones, physiological levels of mechanical signals act as anabolic signals, and promote bone formation via activation of the SMAD 1/5/8 signaling pathway that is required for the induction of BMPs, osteogenic transcription factors (RUNX-2) and proteins necessary for bone formation (ALKP, COL-IαI, OCN). Simultaneously, mechanotransduction suppresses SOST induction to allow bone formation via the Wnt signaling pathway. During inflammation, physiological levels of mechanical signals suppress the NF-κB signaling cascade to block expression of NO, cytokines and MMPs, and inhibit catabolic actions of proinflammatory mediators. Simultaneously, mechanical signals upregulate the synthesis of osteogenic molecules that are suppressed during inflammation to initiate repair. The wide (yellow in online version) arrows indicate the known steps that up or down regulate mechanosignaling in response to various magnitudes of strains. COL-1α1, collagen type 1α1. To see this illustration in color, the reader is referred to the web version of this article at www.liebertpub.com/ars
Paper: Mechanosignaling in Bone Health, Trauma and Inflammation. Derrick M. Knapik, et al. Antioxid Redox Signal. 2014 Feb 20;20(6):970-985. PMC3924811, F10
Pathway figure: Mechanosignaling in Bone Health, Trauma and Inflammation
